A KEGG ortholog group

Diseases:
Spermatogenic failure (H01282)

Functional classification:
KEGG Orthology (KO) > Not Included in Pathway or Brite > Unclassified: signaling and cellular processes > Signaling proteins

This ortholog is cancer/testis antigen 55.
KEGG ortholog K25478
Symbol: CT55

Genes in model organisms:
Homo sapiens (human): CT55
Mus musculus (house mouse): Ct55
Rattus norvegicus (rat): Ct55

References:
Dong XY et al. BJ-HCC-20, a potential novel cancer-testis antigen. Biochem Cell Biol 82:577-82 (2004) PMID:15499386
Tomiyoshi G et al. Novel BRCA2-interacting protein BJ-HCC-20A inhibits the induction of apoptosis in response to DNA damage. Cancer Sci 99:747-54 (2008) PMID:18307534
